RHEA:29407: 2-methoxy-6-(all-trans-octaprenyl)phenol + NADPH + O2 + H(+) = 2-methoxy-6-(all-trans-octaprenyl)benzene-1,4-diol + NADP(+) + H2O

Left side:
- 2-methoxy-6-(all-trans-octaprenyl)phenol: CHEBI:1235; formula C47H72O2, charge 0; SMILES COc1cccc(C/C=C(\C)CC/C=C(\C)CC/C=C(\C)CC/C=C(\C)CC/C=C(\C)CC/C=C(\C)CC/C=C(\C)CCC=C(C)C)c1O
- NADPH [NADPH(4−)]: CHEBI:57783; formula C21H26N7O17P3, charge -4; SMILES NC(=O)C1=CN([C@@H]2O[C@H](COP(=O)([O-])OP(=O)([O-])OC[C@H]3O[C@@H](n4cnc5c(N)ncnc54)[C@H](OP(=O)([O-])[O-])[C@@H]3O)[C@@H](O)[C@H]2O)C=CC1
- O2 [dioxygen]: CHEBI:15379; formula O2, charge 0; SMILES O=O
- H(+) [hydron]: CHEBI:15378; formula H, charge 1; SMILES [H+]
Right side:
- 2-methoxy-6-(all-trans-octaprenyl)benzene-1,4-diol [6-methoxy-2-octaprenylhydroquinone]: CHEBI:60655; formula C47H72O3, charge 0; SMILES COc1cc(O)cc(C/C=C(\C)CC/C=C(\C)CC/C=C(\C)CC/C=C(\C)CC/C=C(\C)CC/C=C(\C)CC/C=C(\C)CCC=C(C)C)c1O
- NADP(+) [NADP(3−)]: CHEBI:58349; formula C21H25N7O17P3, charge -3; SMILES NC(=O)c1ccc[n+]([C@@H]2O[C@H](COP(=O)([O-])OP(=O)([O-])OC[C@H]3O[C@@H](n4cnc5c(N)ncnc54)[C@H](OP(=O)([O-])[O-])[C@@H]3O)[C@@H](O)[C@H]2O)c1
- H2O [water]: CHEBI:15377; formula H2O, charge 0; SMILES O
Reaction SMILES (left to right): COC1=CC=CC(C/C=C(\C)CC/C=C(\C)CC/C=C(\C)CC/C=C(\C)CC/C=C(\C)CC/C=C(\C)CC/C=C(\C)CCC=C(C)C)=C1O.NC(=O)C1=CN([C@@H]2O[C@H](COP(=O)([O-])OP(=O)([O-])OC[C@H]3O[C@@H](N4C=NC5=C4N=CN=C5N)[C@H](OP(=O)([O-])[O-])[C@@H]3O)[C@@H](O)[C@H]2O)C=CC1.O=O.[H+]>>COC1=CC(O)=CC(C/C=C(\C)CC/C=C(\C)CC/C=C(\C)CC/C=C(\C)CC/C=C(\C)CC/C=C(\C)CC/C=C(\C)CCC=C(C)C)=C1O.NC(=O)C1=CC=C[N+]([C@@H]2O[C@H](COP(=O)([O-])OP(=O)([O-])OC[C@H]3O[C@@H](N4C=NC5=C4N=CN=C5N)[C@H](OP(=O)([O-])[O-])[C@@H]3O)[C@@H](O)[C@H]2O)=C1.[H]O[H]
Status: approved, chemically balanced.
Gene Ontology function: GO:0008681 2-octaprenyl-6-methoxyphenol hydroxylase activity
Cross-references: EcoCyc 2-OCTAPRENYL-6-METHOXYPHENOL-HYDROX-RXN; MetaCyc 2-OCTAPRENYL-6-METHOXYPHENOL-HYDROX-RXN
